Organism: Rattus norvegicus

Receptors in cell-cell communication lists:
- Itga5: listed by ConnectomeDB2025; inferred from the human pair; PMID 15781448
- Itgb1 (Integrin beta-1): listed by ConnectomeDB2025; PMID 15690488, 15781448, 19379779
- Tek: listed by ConnectomeDB2025; inferred from the human pair; PMID 12427764, 8980223, 8980224, 9723709
- Tie1: listed by ConnectomeDB2025; inferred from the human pair; PMID 11172728, 15851516

Ligand: Angpt1
Protein name: Angiopoietin-1